Organism: Brucella melitensis biotype 1 (strain ATCC 23456 / CCUG 17765 / NCTC 10094 / 16M)

Sub-pathway: (R)-lactate from methylglyoxal
Step 2 of 2: Hydroxyacylglutathione hydrolase, gene gloB (BMEI0129), UniProt Q8YJF4, EC 3.1.2.6
  an S-(2-hydroxyacyl)glutathione + H2O = a 2-hydroxy carboxylate + glutathione + H(+) [RHEA:21864]
  Cofactors: Zn(2+)
  Function: Thiolesterase that catalyzes the hydrolysis of S-D-lactoyl-glutathione to form glutathione and D-lactic acid.
  Evidence for the pathway: by sequence model

Pathway: methylglyoxal degradation (secondary metabolite metabolism) in Brucella melitensis biotype 1 (strain ATCC 23456 / CCUG 17765 / NCTC 10094 / 16M).
